# sigG regulon

Organism: Bacillus subtilis 168
Source: CoryneRegNet 7

Targets (52):
Operon starting at BSU_27760
  - bofC (BSU_27750), bypass of forespore C, intercompartmental signaling factor: site ATAAAACGGTTAAGCAGTAGCCTCTTTGGTCAAACTAATCATAAACG, experimental (DBTBS), PMID 9025289
Operon starting at BSU_35800
  - gerBA (BSU_35800), component of germinant receptor B: site TTTTCCTCGATAAGAATAATTCTCCTTTTTTGATACAAATTAATAAAAACCGTC, experimental (DBTBS), PMID 7812448
Operon starting at BSU_03700
  - gerKA (BSU_03700), spore germination receptor subunit: site TAATGCATAATCTCAATTTTAAAAGGAAGAATATGAGAAAACGACAAGGAAAGG, experimental (DBTBS), PMID 16707705
Operon starting at BSU_03920
  - glcU (BSU_03920), glucose uptake protein: site TTCCGGCGAATAATCACAACAATTCCAGCCAAAATAACAGCAAATAC, experimental (DBTBS), PMID 3141376
Operon starting at BSU_02070
  - csgA (BSU_02070), sporulation-specific SASP protein: site ATTTTTCGCGTATGGATTTTCCCTATTTTAGCAAGCTATAGGGTAAAGATAGCA, experimental (DBTBS), PMID 9016963
Operon starting at BSU_23480
  - dacF (BSU_23480), D-alanyl-D-alanine carboxypeptidase (penicilin binding protein): site GGCGTATAAAACCATCACGCTTGGAAAAAATAAAAAGGAT, experimental (DBTBS), PMID 8021191
Operon starting at BSU_40880
  - exoA (BSU_40880), apurinic/apyrimidinic endonuclease: experimental (DBTBS), PMID 16237020
Operon starting at BSU_33050
  - gerAA (BSU_33050), component of the GerA germination receptor: site CACAGTATATCATTTTTTTAACAGGAAAAGATAACCTCTAC, experimental (DBTBS), PMID 2110996
- gerD (BSU_01550), lipoprotein factor mediating clustering of germination proteins: site GTTATGTATAATTCCAAACAGATGAATCATATTAAAGGTAAGACAAGTATGTGAAAGGA, experimental (DBTBS), PMID 1906867
- gpr (BSU_25540), spore germination protease: site TTTAGCATGATTTATTCAGCAAATGGCAACAATATAGGTACT, experimental (DBTBS), PMID 1840582
Operon starting at BSU_15310
  - sigG (BSU_15330), RNA polymerase sporulation-specific sigma factor (sigma-G): site GCAGTGCATATTTTTCCCACCCAAGGAGATACTTAACGTTGTACAGCAGCTCCTGTAGG, experimental (DBTBS), PMID 1902213
Operon starting at BSU_22930
  - sleB (BSU_22930), spore germination cortex-lytic enzyme: site AAAGAGTGTATAAAAATAACCTCGTTACAGAAAATACGATTACACTT, experimental (DBTBS), PMID 10197998
Operon starting at BSU_13920
  - splA (BSU_13920), TRAP-like transcriptional negative regulator of spore photoproduct lyase: site TTTTTTTCATAAGTAAGGGTATAGAAGGACACAATAACATGGCT, experimental (DBTBS), PMID 8021181, 9009064
  - splB (BSU_13930), spore photoproduct (thymine dimer) lyase: site TACAACTCATATCCTTTCCGCCTAGTGAGAAAAGTAACGTTAGTA, experimental (DBTBS), PMID 8021181, 9009064
- spoIVB (BSU_24230), regulatory membrane-associated serine protease: site CAGTTATAAATAAGCCGTCAGAAGGCAAAATTAAATGATGTA, experimental (DBTBS), PMID 9004507
Operon starting at BSU_23440
  - spoVAA (BSU_23440), stage V sporulation protein AA: site GATGAATGAGAACAAAATCGAACCACATACTACATATATAACCACCGAAAGATGGTGA, experimental (DBTBS), PMID 1903432, 2497051
- spoVT (BSU_00560), transcriptional regulator of sporulation / germination: site GGTGTATATTACATTTGATGTGACGGATACTAATTTCAAG, experimental (DBTBS), PMID 8755877
- sspA (BSU_29570), small acid-soluble spore protein (alpha-type SASP): site TTCTGAATGAAGCCATGTGTTTTGACACATTCTATACTCACAAGGAGGTGA, experimental (DBTBS), PMID 2468649
- sspB (BSU_09750), small acid-soluble spore protein (beta-type SASP): site CTCCGCATGATTTTCCGGCCATTTTAACATAATACGTAGTAACAAGC, experimental (DBTBS), PMID 1900507, 2468649
Operon starting at BSU_08630
  - sspE (BSU_08660), small acid-soluble spore protein (gamma-type SASP): site AGAGGAATAGCTATACGATCACCTGCACATTCTAATGACCGTGGAGGTGA, experimental (DBTBS), PMID 1900507, 2468649, 2497051
- sspF (BSU_00450), small acid-soluble spore protein (alpha/beta-type SASP): site TTTAACGAAAGTTCCATCTGATTTAACAAAAGATAAAACAGTCACATATTA, experimental (DBTBS), PMID 6205155
- sspI (BSU_28660), small acid-soluble spore protein: site ACATGATGTTATTATATCGCAAGAACAGCACATAATAAACCAGGTGC and AGAACAGCACATAATAAACCAGGTGCAGGGTTAGAATATACGTATTA, experimental (DBTBS), PMID 10806362
- sspJ (BSU_33340), small acid-soluble spore protein: site TATCCCGCATAATTTTTCAGGAAAAAGGCATCTTAAACATGTA, experimental (DBTBS), PMID 9852018
- sspK (BSU_08550), small acid-soluble spore protein: site TAACGCTTTATTACGTGGTGTTCTCCATATACTAACCTTACGTCTTC, experimental (DBTBS), PMID 10806362
Operon starting at BSU_18020
  - sspN (BSU_18020), small acid-soluble spore protein: site GTATTCATGTTTACCCCTCCTTTTGAGAAACCTATCTGTTGAGGAGGGATAAA, experimental (DBTBS), PMID 10333516
Operon starting at BSU_17990
  - sspO (BSU_17990), small acid-soluble spore protein: site GCTCTCTCATATAACACAATAAAAGAAGCCATATTATGATTGAGGTGAT, experimental (DBTBS), PMID 10806362
- yckD (BSU_03400), hypothetical protein: site TTATGCATAAAAAATACAAGGCAGCAAAACATATGAAAAATAGGATTGGAGGAATAAAATGGATG, experimental (DBTBS), PMID 16497325
- ydfR (BSU_05530), conserved membrane protein of unknown function: site GACAGAATGAACCGACTGCCTTTCGGATATATTAAATTGCGATTGGCCGGAAGAAAAGCCAATCCCATG, experimental (DBTBS), PMID 16497325
- ydfS (BSU_05540), hypothetical protein: site CGAACAATATTTTTGGTATAGATGGATATATTAAGCCAAACAATGATAGCA, experimental (DBTBS), PMID 16497325
Operon starting at BSU_07920
  - yfkD (BSU_07930), hypothetical protein: experimental (DBTBS), PMID 12480901
- yhcN (BSU_09150), putative germination lipoprotein: site TTTGCATGCATAATTAAAGCCAGTTAGAAAAACCTATAAGTAAAGTG, experimental (DBTBS), PMID 9611260
- yhcV (BSU_09230), putative CBS containing enzyme (sporulation-/ germination-related): site CCCTTTTTAAACGGCTCGTGTCTGAACATACTAATGATTGAAAGGGGTGCTGACAATG, experimental (DBTBS), PMID 12480901, 16497325
- yisY (BSU_10900), putative acyl hydrolase or peroxidase: experimental (DBTBS), PMID 12480901
- yoaR (BSU_18720), putative factor for cell wall maintenance or synthesis: site AAATACATCAAAGGATAAGCGGCTGTTCATACTAATGATTGGGAGGTAAACCGACTTATG, experimental (DBTBS), PMID 16497325
- yozQ (BSU_18600), putative sporulation protein: site AAGTGCATGAATACCTGCCCAACAGACAGAATAAGAAGAGTTGATATT, experimental (DBTBS), PMID 16497325
Operon starting at BSU_26950
  - yraG (BSU_26950), putative spore coat protein: site TTCTGTATGCTTCAACTTCATTTCGGGAAATGTAACGTTGATAAAAGGAGGTTACATCAATATG, experimental (DBTBS), PMID 16497325
- yuzA (BSU_31380), hypothetical protein: site GCATGTATAGATTCTCCAATATGTCACAATCTATAACTGTTTTAATAATTCATGGAGGAGGTTGCAAAACATG, experimental (DBTBS), PMID 16497325
- sspC (BSU_19950), small acid-soluble spore protein (alpha/beta-type SASP); SPbeta phage protein: site GCGTGTATAAATTAAAATAATCTCTCCATAATATGATTCAAACAAG, experimental (DBTBS), PMID 2468649
- sspD (BSU_13470), small acid-soluble spore protein (alpha/beta-type SASP): site GCCAGCATAAATAAACCCCGTATATTTCAAACTAAATACGCGTTAAG, experimental (DBTBS), PMID 2468649
Operon starting at BSU_08100
  - sspH (BSU_08110), small acid-soluble spore protein: site TAAAGCATACTTCCTTCAGGAAATGGAAACGTTATGTATTGA, experimental (DBTBS), PMID 10333516
- sspL (BSU_22000), small acid-soluble spore protein: site AAAAGAATTAAATCTTGATCATTGGTTCATCCTAATGGCGAGGTGAAC, experimental (DBTBS), PMID 10333516
- sspM (BSU_22290), small acid-soluble spore protein: site AAAAATTGTATGATCCTCCTCATTAATGCAAACGATACTTGTGAGGA, experimental (DBTBS), PMID 10806362
Operon starting at BSU_01520
  - ybaK (BSU_01520), hypothetical protein: site AATTCGGGCATTGTTTCATCATCCAAACCTCAAAATAATCGGTAAAA, experimental (DBTBS), PMID 7559346
- yhcQ (BSU_09180), putative spore coat protein: site TTCTGCATAATACACGGCAGACTGACACAAAATACAGCTGATCTGAAAAAAAAGGAGGAATTCGGTTTG, experimental (DBTBS), PMID 16497325
Operon starting at BSU_10980
  - yitG (BSU_10980), putative efflux transporter: site CGCTGAATAAACGAAGCCATCAGGGACATTCTAAGCAGAAGAAAAGGAGTGTGCTCTGAGATG, experimental (DBTBS), PMID 16497325
- ylaJ (BSU_14800), putative germination lipoprotein: experimental (DBTBS), PMID 12480901
Operon starting at BSU_17750
  - yndD (BSU_17750), spore germination receptor subunit: site ACGAACATAAAAAATAGGTATACGGGAAAAATAATCCTATTAGAGA, experimental (DBTBS), PMID 16497325
- ypzA (BSU_21950), putative spore coat protein: site GGTACATAAATTTCAAAAAAACTCTGCAAAATAATGGCGGAGGTGTTTTTTGTG, experimental (DBTBS), PMID 16497325
- yrrD (BSU_27470), hypothetical protein: site CATCGTATGAGTCTAAGGCGCAAAGCAAAACCTAAGCCTGTTCAACAAAAGGTG, experimental (DBTBS), PMID 16497325
- yteA (BSU_30840), putative regulatory protein: site TTATGAAAGTTCTCAGGCGATCTGTTCATACTAAAGGTATGCATCACAGAGAAACGAGGCGATCACATTG, experimental (DBTBS), PMID 16497325
- yvdQ (BSU_34510), hypothetical protein: site GAAACATAAATGTTCCTCCGCTTGGGCACGTTATGAAATGTGCAATATTGAATATGGGAGGAGAATGAGCATG, experimental (DBTBS), PMID 16497325
- yxeD (BSU_39590), hypothetical protein: site GACGGAATTTCTTTTCATTCAAGTTGCATGATAATACCGACTCACGTCAATCGATACATGGAGGGATCATTCATG, experimental (DBTBS), PMID 16497325

Regulator gene: BSU_15330, RNA polymerase sporulation-specific sigma factor (sigma-G)
